atraric acid
Mus musculus, Comparative Toxicogenomics Database, MeSH C480398

Interactions in context:
- atraric acid binds to and results in increased activity of NR1I2 protein (PMID 33049310)
- atraric acid binds to and results in increased activity of PPARG protein (PMID 33049310)
